# Cyclin A1-CDK1 complex
Organism: Mus musculus
Complex Portal accession: CPX-2061
Assembly: Heterodimer

Essential for spermatogenesis, essential for passage of spermatocytes into meiosis I. Overexpression enhances S phase entry consistent with an oncogenic function. Complex formation enables substrate binding to the kinase, leads to a rearrangement of the catalytic site and exposes Thr-161 of CDK1 for phosphorylation and subsequent activation.

Gene Ontology: cyclin A1-CDK1 complex (GO:0097121); spermatogenesis (GO:0007283); regulation of meiotic cell cycle (GO:0051445)

Components:
1. Cdk1 (Cyclin-dependent kinase 1, UniProt P11440), 1 copy
2. Ccna1 (Cyclin-A1, UniProt Q61456), 1 copy

EC: 2.7.11.22, 2.7.11.23
Evidence: biological system reconstruction evidence based on inference from background scientific knowledge used in manual assertion (ECO:0005547)